2,5-dichloro-3-oxoadipate (cpd34710) in ModelSEED biochemistry

formula C6H4Cl2O5, charge -2, mass 227.001; SMILES O=C([O-])C(Cl)CC(=O)C(Cl)C(=O)[O-]; InChIKey LCFJCOJXWUVGNY-UHFFFAOYSA-L

Synonyms: 2,5-dichloro-3-oxohexanedioate

MetaCyc CPD-19732

Consumed in:
- NAD-P-OR-NOP + 2,5-dichloro-3-oxoadipate <=> H+ + 2,5-Dichloro-4-oxohex-2-enedioate + NADH-P-OR-NOP (rxn42359, EC 1.3.1.32)
- 2,5-dichloro-3-oxoadipate <=> H+ + Cl- + 5-chloromaleylacetate (rxn42409)